aplnrb (ZFIN:ZDB-GENE-050913-90)
Organism: Danio rerio
Type: Gene Ontology causal activity model

Annotated activities:
- aplnrb has apelin receptor activity [direct assay: PMID 17336906]
- aplnrb acts causally upstream of or within endodermal cell differentiation [genetic interaction: PMID 27077952]
- aplnrb acts causally upstream of or within mesodermal cell migration [mutant phenotype: PMID 17336906]
- aplnrb acts causally upstream of or within angioblast cell migration from lateral mesoderm to midline [genetic interaction: PMID 26017639]
- aplnrb acts causally upstream of or within regulation of nodal signaling pathway [genetic interaction: PMID 27077952]
- aplnrb acts causally upstream of or within establishment of epithelial cell polarity [mutant phenotype: PMID 27248505]
- aplnrb acts causally upstream of or within heart development [mutant phenotype: PMID 17336905]
- aplnrb acts causally upstream of or within gastrulation [mutant phenotype: PMID 17336905]